Pyridoxal 5'-phosphate salvage in Actinobacillus pleuropneumoniae serotype 3 (strain JL03)

Class: Cofactor metabolism

Sub-pathway: pyridoxal 5'-phosphate from pyridoxamine 5'-phosphate
Step 1 of 1: Pyridoxine/pyridoxamine 5'-phosphate oxidase, gene pdxH (APJL_2059), UniProt B0BU37, EC 1.4.3.5
  pyridoxamine 5'-phosphate + O2 + H2O = pyridoxal 5'-phosphate + H2O2 + NH4(+) [RHEA:15817]
  pyridoxine 5'-phosphate + O2 = pyridoxal 5'-phosphate + H2O2 [RHEA:15149]
  Cofactors: FMN
  Function: Catalyzes the oxidation of either pyridoxine 5'-phosphate (PNP) or pyridoxamine 5'-phosphate (PMP) into pyridoxal 5'-phosphate (PLP).
  Evidence for the pathway: by sequence model

Sub-pathway: pyridoxal 5'-phosphate from pyridoxine 5'-phosphate
Step 1 of 1: Pyridoxine/pyridoxamine 5'-phosphate oxidase, gene pdxH (APJL_2059), UniProt B0BU37, EC 1.4.3.5
  pyridoxamine 5'-phosphate + O2 + H2O = pyridoxal 5'-phosphate + H2O2 + NH4(+) [RHEA:15817]
  pyridoxine 5'-phosphate + O2 = pyridoxal 5'-phosphate + H2O2 [RHEA:15149]
  Cofactors: FMN
  Function: Catalyzes the oxidation of either pyridoxine 5'-phosphate (PNP) or pyridoxamine 5'-phosphate (PMP) into pyridoxal 5'-phosphate (PLP).
  Evidence for the pathway: by sequence model
